SLC4A1AP (solute carrier family 4 (anion exchanger), member 1, adaptor protein)
Signalling relations curated in SPIKE. Organism: Homo sapiens.

Upstream: ATR regulates (effect not stated) SLC4A1AP by phosphorylation. Stokes et al (Comb Lab) [Stokes 2007, PMID 18077418]
Upstream: ATM regulates (effect not stated) SLC4A1AP by phosphorylation [Matsuoka 2007, PMID 17525332]